The reverse Warburg effect is likely to be an Achilles' heel of cancer that can be exploited for cancer therapy
The reverse Warburg effect is likely to be an Achilles' heel of cancer that can be exploited for cancer therapy. Yaojie Fu, et al. Oncotarget. 2017 Aug 22;8(34):57813-57825. PMC5593685, F1

As shown in this diagram, the Warburg effect is mainly induced by mitochondrial dysfunction. NADPH: nicotinamide adenine dinucleotide phosphate; ROS: reactive oxygen species; UCPs: uncoupling proteins; PEP: phospho-enolpyruvate; GLUTs: glucose transporters; HK: Hexokinase; G6P: glucose 6 phosphate; MCTs: monocarboxylate transporters; PPP: pentose phosphate pathway; PFK1: phosphofructokinase-1; LDHA/B: lactate dehydrogenase A/B.

Candidate Homo sapiens genes, from OCR of the figure and alias matching: LDHA, LDHB, VEGFA
